Reaction: adenosine 5'-phosphosulfate + Thioredoxin = 2 H(+) + sulfite + AMP + Thioredoxin disulfide
Mass and charge balanced.
Compounds:
- adenosine 5'-phosphosulfate (MNXM1103086; chebi:58243), C10H12N5O10PS, charge -2, SMILES NC1=NC=NC2=C1N=CN2[C@@H]1O[C@H](COP(=O)([O-])OS(=O)(=O)[O-])[C@@H](O)[C@H]1O
- Thioredoxin (MNXM741334; keggC:C00342), C10H14N4O4S2*4, charge 0, SMILES [*]N[C@@H](CS)C(=O)N[C@@H]([*])C(=O)N[C@@H]([*])C(=O)N[C@@H](CS)C([*])=O
- H(+) (MNXM1; mnx:PROTON), H, charge 1, SMILES [H+]
- sulfite (MNXM726339; chebi:17359), O3S, charge -2, SMILES O=S([O-])[O-]
- AMP (MNXM728294; chebi:456215), C10H12N5O7P, charge -2, SMILES NC1=NC=NC2=C1N=CN2[C@@H]1O[C@H](COP(=O)([O-])[O-])[C@@H](O)[C@H]1O
- Thioredoxin disulfide (MNXM729077; keggC:C00343), C10H12N4O4S2*4, charge 0, SMILES [*]N[C@H]1CSSC[C@@H](C([*])=O)NC(=O)[C@H]([*])NC(=O)[C@H]([*])NC1=O

The same reaction in each source database:
- KEGG: AMP + Sulfite + Thioredoxin disulfide <=> Adenylyl sulfate + Thioredoxin

Names: AMP,sulfite:thioredoxin-disulfide oxidoreductase (adenosine-5'-phosphosulfate-forming); adenylyl-sulfate reductase (thioredoxin)
EC numbers: 1.8.4.10 (adenylyl-sulfate reductase (thioredoxin))
Source identifiers: KEGG R07176
MetaNetX MNXR153000
